ifit13p (ZFIN:ZDB-GENEP-121214-341)
Organism: Danio rerio
Type: Gene Ontology causal activity model

Annotated activities:
- ZDB-GENEP-121214-341 acts causally upstream of or within defense response to virus [PMID 24950240]